Pathway figure: IPA networks for ADC
Paper: Application of two-dimensional difference gel electrophoresis to identify protein changes between center, margin, and adjacent non-tumor tissues obtained from non-small-cell lung cancer with adenocarcinoma or squamous cell carcinoma subtype. Andrzej Ciereszko, et al. PLoS One. 2022;17(5):e0268073. PMC9071164, F6

Caption: (A) margin vs. center comparison in ADC. Cellular Movement, Hematological Disease, Immunological Disease Network is presented together with Signaling with Rho GTPases canonical pathway; (B) center vs. control comparison in ADC. Cellular Movement, Hematological Disease, Immunological Disease is presented together with Signaling with Epithelial Adherens Junction Signaling canonical pathway and (C) margin vs. control comparison in ADC. Cardiovascular Disease, Free Radical Scavenging, Small Molecule Biochemistry is presented together with Acute Phase Response Signaling canonical pathway.
